MPP7 (Homo sapiens): relations recorded in Comparative Toxicogenomics Database
Pathway Commons computed the links between genes from records about chemicals. Many just mean that two genes share a chemical or a treatment in the cited papers.

MPP7 has its expression controlled by TGFB1 [PMID 30165855].
MPP7 is affected by 17beta-estradiol [PMID 30165855]; 2,2',4,4'-Tetrabromodiphenyl ether [PMID 31675489]; 2,4,6-tribromophenol [PMID 31675489]; 5-fluorouracil [PMID 16510598]; Arsenic [PMID 25304211]; CGP 52608 [PMID 28238834]; Copper [PMID 20971185]; Resveratrol [PMID 23557933]; aflatoxin B1 [PMID 20106945, 21632981, 21641981]; aristolochic acid A [PMID 33212167]; arsenite(3-) [PMID 23974009]; benzo[a]pyrene [PMID 20106945, 21632981, 22316170, 26238291, 27901495]; benzo[a]pyrene diol epoxide I [PMID 19150397]; bisphenol A [PMID 31675489]; calcitriol [PMID 26485663]; clorgyline [PMID 19691856]; copper(II) sulfate [PMID 19549813]; cyclosporin A [PMID 25562108]; decabromodiphenyl ether [PMID 31675489]; doxorubicin [PMID 29803840]; folic acid [PMID 21867686]; hydrogen peroxide [PMID 20044591]; irinotecan [PMID 18927307]; leflunomide [PMID 28988120]; methylmercury chloride [PMID 23179753, 28001369].
MPP7 is affected by p-chloromercuribenzoic acid [PMID 27188386]; perfluorooctane-1-sulfonic acid [PMID 27153767]; perfluorooctanoic acid [PMID 26879310]; potassium chromate [PMID 22714537]; quercetin [PMID 21632981]; sulforaphane [PMID 31838189]; urethane [PMID 28818685]; valproic acid [PMID 23179753, 24935251, 27188386, 29154799]; vorinostat [PMID 27188386].
MPP7 is in a complex with RORA.